Pathway figure: Comprehensive Review of the Therapeutic Value of Urine-Derived Stem Cells
Paper: A Comprehensive Review of the Therapeutic Value of Urine-Derived Stem Cells. Qian Zhou, et al. Front Genet. 2021;12:781597. PMC8762167, F1
Automatic matches of the figure's words to Homo sapiens gene names (unchecked): SOX2, BAD, BAX, DMBT1, SOD1, NQO1
Automatic matches of the figure's words to Mus musculus gene names (unchecked): Sox2, Bad, Bax, Dmbt1, Nq1

Caption: The regulatory mechanisms of USCs and their secreted products. USCs and their secreted products, such as exosomes, extracellular vesicles, and USC-iPSCs, play an important role in disease the pathogeneses. USCs exert negative immunoregulatory functions and serve as antioxidants, as manifested by their increased SOD-1 levels and reduced HO-1 levels. USCs exert an antiautophagic effect, characterized by increased p62 levels and decreased levels of LC3-II and Beclin1. Furthermore, USCs promote angiogenesis mediated by VEGF, angiogenin, and PI3K/AKT pathway activation. Interestingly, their effect on apoptosis remains controversial, as they exhibit increased levels of the apoptotic protein Bax and decreased levels of the antiapoptotic protein Bcl-2.
